Protein ubiquitination in Mus musculus (Mouse) (part 1 of 12)

Class: Protein modification

Member: Activating molecule in BECN1-regulated autophagy protein 1, gene Ambra1, UniProt A2AH22
  Location: Endoplasmic reticulum. Cytoplasm, cytoskeleton. Cytoplasmic vesicle, autophagosome. Mitochondrion. Cytoplasm, cytosol. Nucleus. Cell junction, focal adhesion
  Function: Substrate-recognition component of a DCX (DDB1-CUL4-X-box) E3 ubiquitin-protein ligase complex involved in cell cycle control and autophagy (PubMed:17589504, PubMed:33854232, PubMed:33854235, PubMed:33854239). The DCX(AMBRA1) complex specifically mediates the polyubiquitination of target proteins such as BECN1, CCND1, CCND2, CCND3, ELOC and ULK1 (PubMed:23974797, PubMed:33854232, PubMed:33854235, PubMed:33854239). Acts as an upstream master regulator of the transition from G1 to S cell phase: AMBRA1 specifically recognizes and binds phosphorylated cyclin-D (CCND1, CCND2 and CCND3), leading to cyclin-D ubiquitination by the DCX(AMBRA1) complex and subsequent degradation (PubMed:33854232, PubMed:33854235, PubMed:33854239). By controlling the transition from G1 to S phase and cyclin-D degradation, AMBRA1 acts as a tumor suppressor that promotes genomic integrity during DNA replication and counteracts developmental abnormalities and tumor growth (PubMed:33854232, PubMed:33854235, PubMed:33854239). AMBRA1 also regulates the cell cycle by promoting MYC dephosphorylation and degradation independently of the DCX(AMBRA1) complex: acts via interaction with the catalytic subunit of protein phosphatase 2A (PPP2CA), which enhances interaction between PPP2CA and MYC, leading to MYC dephosphorylation and degradation (PubMed:25438055). Acts as a regulator of Cul5-RING (CRL5) E3 ubiquitin-protein ligase complexes by mediating ubiquitination and degradation of Elongin-C (ELOC) component of CRL5 complexes (By similarity). Acts as a key regulator of autophagy by modulating the BECN1-PIK3C3 complex: controls protein turnover during neuronal development, and regulates normal cell survival and proliferation (PubMed:17589504). In normal conditions, AMBRA1 is tethered to the cytoskeleton via interaction with dyneins DYNLL1 and DYNLL2 (By similarity). Upon autophagy induction, AMBRA1 is released from the cytoskeletal docking site to induce autophagosome nucleation by mediating ubiquitination of proteins involved in autophagy (By similarity). The DCX(AMBRA1) complex mediates 'Lys-63'-linked ubiquitination of BECN1, increasing the association between BECN1 and PIK3C3 to promote PIK3C3 activity (PubMed:23974797). In collaboration with TRAF6, AMBRA1 mediates 'Lys-63'-linked ubiquitination of ULK1 following autophagy induction, promoting ULK1 stability and kinase activity (By similarity). Also activates ULK1 via interaction with TRIM32: TRIM32 stimulates ULK1 through unanchored 'Lys-63'-linked polyubiquitin chains (By similarity). Also acts as an activator of mitophagy via interaction with PRKN and LC3 proteins (MAP1LC3A, MAP1LC3B or MAP1LC3C); possibly by bringing damaged mitochondria onto autophagosomes (PubMed:21753002, PubMed:25215947). Also activates mitophagy by acting as a cofactor for HUWE1; acts by promoting HUWE1-mediated ubiquitination of MFN2 (By similarity). AMBRA1 is also involved in regulatory T-cells (Treg) differentiation by promoting FOXO3 dephosphorylation independently of the DCX(AMBRA1) complex: acts via interaction with PPP2CA, which enhances interaction between PPP2CA and FOXO3, leading to FOXO3 dephosphorylation and stabilization (PubMed:28789945, PubMed:30513302). May act as a regulator of intracellular trafficking, regulating the localization of active PTK2/FAK and SRC (PubMed:28362576). Also involved in transcription regulation by acting as a scaffold for protein complexes at chromatin (PubMed:32616651).
  Evidence for the pathway: experimental (PMID:23974797, PMID:33854232, PMID:33854235, PMID:33854239)
Member: E3 ubiquitin-protein ligase AMFR, gene Amfr, UniProt Q9R049, EC 2.3.2.36
  [E2 ubiquitin-conjugating enzyme]-S-ubiquitinyl-L-cysteine + [acceptor protein]-L-cysteine = [E2 ubiquitin-conjugating enzyme]-L-cysteine + [acceptor protein]-S-ubiquitinyl-L-cysteine.
  Location: Endoplasmic reticulum membrane; Multi-pass membrane protein
Member: Anaphase-promoting complex subunit 1, gene Anapc1, UniProt P53995
  Function: Component of the anaphase promoting complex/cyclosome (APC/C), a cell cycle-regulated E3 ubiquitin ligase that controls progression through the cell cycle (By similarity). APC/C acts by mediating ubiquitination and subsequent degradation of target proteins: it mainly mediates the formation of 'Lys-11'-linked polyubiquitin chains and, to a lower extent, the formation of 'Lys-48'- and 'Lys-63'-linked polyubiquitin chains (By similarity). APC/C catalyzes assembly of branched 'Lys-11'-/'Lys-48'-linked branched ubiquitin chains on target proteins (By similarity). APC/C is activated by CDC20 in the metaphase/anaphase transition of the cell cycle, targeting the degradation of cyclin B and securin (By similarity). APC/C is regulated by the mitotic checkpoint complex (MCC), which inhibits APC/C and delays chromosome segregation (By similarity).
  Evidence for the pathway: by similarity
Member: Anaphase-promoting complex subunit 10, gene Anapc10, UniProt Q8K2H6
  Function: Component of the anaphase promoting complex/cyclosome (APC/C), a cell cycle-regulated E3 ubiquitin ligase that controls progression through the cell cycle (By similarity). APC/C acts by mediating ubiquitination and subsequent degradation of target proteins: it mainly mediates the formation of 'Lys-11'-linked polyubiquitin chains and, to a lower extent, the formation of 'Lys-48'- and 'Lys-63'-linked polyubiquitin chains (By similarity). APC/C catalyzes assembly of branched 'Lys-11'-/'Lys-48'-linked branched ubiquitin chains on target proteins (By similarity). APC/C is activated by CDC20 in the metaphase/anaphase transition of cell cycle, targeting the degradation of cyclin B and securin (By similarity). APC/C is regulated by the mitotic checkpoint complex (MCC), which inhibits APC/C and delays chromosome segregation (By similarity).
  Evidence for the pathway: by similarity
Member: Anaphase-promoting complex subunit 11, gene Anapc11, UniProt Q9CPX9
  Location: Cytoplasm. Nucleus
  Function: Component of the anaphase promoting complex/cyclosome (APC/C), a cell cycle-regulated E3 ubiquitin ligase that controls progression through the cell cycle (By similarity). Together with ANAPC2, forms the catalytic component of the E3 ubiquitin ligase complex (By similarity). APC/C acts by mediating ubiquitination and subsequent degradation of target proteins: it mainly mediates the formation of 'Lys-11'-linked polyubiquitin chains and, to a lower extent, the formation of 'Lys-48'- and 'Lys-63'-linked polyubiquitin chains (By similarity). APC/C catalyzes assembly of branched 'Lys-11'-/'Lys-48'-linked branched ubiquitin chains on target proteins (By similarity). APC/C is activated by CDC20 in the metaphase/anaphase transition of cell cycle, targeting the degradation of cyclin B and securin (By similarity). APC/C is regulated by the mitotic checkpoint complex (MCC), which inhibits APC/C and delays chromosome segregation (By similarity).
  Evidence for the pathway: by similarity
Member: Anaphase-promoting complex subunit 13, gene Anapc13, UniProt Q8R034
  Location: Nucleus
  Function: Component of the anaphase promoting complex/cyclosome (APC/C), a cell cycle-regulated E3 ubiquitin ligase that controls progression through the cell cycle (By similarity). APC/C acts by mediating ubiquitination and subsequent degradation of target proteins: it mainly mediates the formation of 'Lys-11'-linked polyubiquitin chains and, to a lower extent, the formation of 'Lys-48'- and 'Lys-63'-linked polyubiquitin chains (By similarity). APC/C catalyzes assembly of branched 'Lys-11'-/'Lys-48'-linked branched ubiquitin chains on target proteins (By similarity). APC/C is activated by CDC20 in the metaphase/anaphase transition of cell cycle, targeting the degradation of cyclin B and securin (By similarity). APC/C is regulated by the mitotic checkpoint complex (MCC), which inhibits APC/C and delays chromosome segregation (By similarity).
  Evidence for the pathway: by similarity
Member: Anaphase-promoting complex subunit 15, gene Anapc15, UniProt P60007
  Function: Component of the anaphase promoting complex/cyclosome (APC/C), a cell cycle-regulated E3 ubiquitin ligase that controls progression through the cell cycle (By similarity). APC/C acts by mediating ubiquitination and subsequent degradation of target proteins: it mainly mediates the formation of 'Lys-11'-linked polyubiquitin chains and, to a lower extent, the formation of 'Lys-48'- and 'Lys-63'-linked polyubiquitin chains (By similarity). APC/C catalyzes assembly of branched 'Lys-11'-/'Lys-48'-linked branched ubiquitin chains on target proteins (By similarity). APC/C is activated by CDC20 in the metaphase/anaphase transition of cell cycle, targeting the degradation of cyclin B and securin (By similarity). APC/C is regulated by the mitotic checkpoint complex (MCC), which inhibits APC/C and delays chromosome segregation (By similarity). Also required for degradation of CDC20 (By similarity).
  Evidence for the pathway: by similarity
Member: Anaphase-promoting complex subunit 16, gene Anapc16, UniProt Q9CPV2
  Location: Cytoplasm. Nucleus. Chromosome, centromere, kinetochore
  Function: Component of the anaphase promoting complex/cyclosome (APC/C), a cell cycle-regulated E3 ubiquitin ligase that controls progression through the cell cycle (PubMed:20360068). APC/C acts by mediating ubiquitination and subsequent degradation of target proteins: it mainly mediates the formation of 'Lys-11'-linked polyubiquitin chains and, to a lower extent, the formation of 'Lys-48'- and 'Lys-63'-linked polyubiquitin chains (PubMed:20360068). APC/C catalyzes assembly of branched 'Lys-11'-/'Lys-48'-linked branched ubiquitin chains on target proteins (By similarity). APC/C is activated by CDC20 in the metaphase/anaphase transition of cell cycle, targeting the degradation of cyclin B and securin (By similarity). APC/C is regulated by the mitotic checkpoint complex (MCC), which inhibits APC/C and delays chromosome segregation (By similarity).
  Evidence for the pathway: experimental (PMID:20360068)
Member: Anaphase-promoting complex subunit 2, gene Anapc2, UniProt Q8BZQ7
  Function: Component of the anaphase promoting complex/cyclosome (APC/C), a cell cycle-regulated E3 ubiquitin ligase that controls progression through the cell cycle (By similarity). Together with the RING-H2 protein ANAPC11, forms the catalytic component of the E3 ubiquitin ligase complex (By similarity). APC/C acts by mediating ubiquitination and subsequent degradation of target proteins: it mainly mediates the formation of 'Lys-11'-linked polyubiquitin chains and, to a lower extent, the formation of 'Lys-48'- and 'Lys-63'-linked polyubiquitin chains (By similarity). APC/C catalyzes assembly of branched 'Lys-11'-/'Lys-48'-linked branched ubiquitin chains on target proteins (By similarity). APC/C is activated by CDC20 in the metaphase/anaphase transition of cell cycle, targeting the degradation of cyclin B and securin (By similarity). APC/C is regulated by the mitotic checkpoint complex (MCC), which inhibits APC/C and delays chromosome segregation (By similarity). The CDC20-APC/C complex positively regulates the formation of synaptic vesicle clustering at active zone to the presynaptic membrane in postmitotic neurons (PubMed:19900895). CDC20-APC/C-induced degradation of NEUROD2 drives presynaptic differentiation (PubMed:19900895).
  Evidence for the pathway: experimental (PMID:19900895)
Member: Anaphase-promoting complex subunit 4, gene Anapc4, UniProt Q91W96
  Location: Nucleus
  Function: Component of the anaphase promoting complex/cyclosome (APC/C), a cell cycle-regulated E3 ubiquitin ligase that controls progression through the cell cycle (By similarity). APC/C acts by mediating ubiquitination and subsequent degradation of target proteins: it mainly mediates the formation of 'Lys-11'-linked polyubiquitin chains and, to a lower extent, the formation of 'Lys-48'- and 'Lys-63'-linked polyubiquitin chains (By similarity). APC/C catalyzes assembly of branched 'Lys-11'-/'Lys-48'-linked branched ubiquitin chains on target proteins (By similarity). APC/C is activated by CDC20 in the metaphase/anaphase transition of cell cycle, targeting the degradation of cyclin B and securin (By similarity). APC/C is regulated by the mitotic checkpoint complex (MCC), which inhibits APC/C and delays chromosome segregation (By similarity).
  Evidence for the pathway: by similarity
Member: Anaphase-promoting complex subunit 5, gene Anapc5, UniProt Q8BTZ4
  Location: Nucleus. Cytoplasm, cytoskeleton, spindle
  Function: Component of the anaphase promoting complex/cyclosome (APC/C), a cell cycle-regulated E3 ubiquitin ligase that controls progression through the cell cycle (By similarity). APC/C acts by mediating ubiquitination and subsequent degradation of target proteins: it mainly mediates the formation of 'Lys-11'-linked polyubiquitin chains and, to a lower extent, the formation of 'Lys-48'- and 'Lys-63'-linked polyubiquitin chains (By similarity). APC/C catalyzes assembly of branched 'Lys-11'-/'Lys-48'-linked branched ubiquitin chains on target proteins (By similarity). APC/C is activated by CDC20 in the metaphase/anaphase transition of cell cycle, targeting the degradation of cyclin B and securin (By similarity). APC/C is regulated by the mitotic checkpoint complex (MCC), which inhibits APC/C and delays chromosome segregation (By similarity).
  Evidence for the pathway: by similarity
Member: Anaphase-promoting complex subunit 7, gene Anapc7, UniProt Q9WVM3
  Location: Cytoplasm, cytoskeleton. Nucleus. Cytoplasm, cytoskeleton, spindle
  Function: Component of the anaphase promoting complex/cyclosome (APC/C), a cell cycle-regulated E3 ubiquitin ligase that controls progression through the cell cycle (By similarity). APC/C acts by mediating ubiquitination and subsequent degradation of target proteins: it mainly mediates the formation of 'Lys-11'-linked polyubiquitin chains and, to a lower extent, the formation of 'Lys-48'- and 'Lys-63'-linked polyubiquitin chains (By similarity). APC/C catalyzes assembly of branched 'Lys-11'-/'Lys-48'-linked branched ubiquitin chains on target proteins (By similarity). APC/C is activated by CDC20 in the metaphase/anaphase transition of cell cycle, targeting the degradation of cyclin B and securin (By similarity). APC/C is regulated by the mitotic checkpoint complex (MCC), which inhibits APC/C and delays chromosome segregation (By similarity). Has an enzyme-substrate adapter activity mediating the processive ubiquitination of specific substrates (PubMed:34942119). Involved in brain development through the specific ubiquitination and clearance of MKI67 from constitutive heterochromatin after neuronal progenitors exit mitosis (PubMed:34942119).
  Evidence for the pathway: experimental (PMID:34942119)
Member: Ankyrin repeat domain-containing protein 9, gene Ankrd9, UniProt Q8BH83
  Location: Cytoplasmic vesicle. Cytoplasm, cytosol
  Function: Substrate receptor subunit of a cullin-RING superfamily E3 ligase complex (CUL5-based E3 ubiquitin ligase complex) which mediates the ubiquitination and subsequent proteasomal degradation of target proteins. Depending of the metabolic state of the cell, promotes the proteasomal degradation of IMPDH2, the rate-limiting enzyme in GTP biosynthesis or protects IMPDH2 by stabilizing IMPDH2 filaments assembly. Implicated in different cellular processes, like copper homeostasis and cell proliferation.
  Evidence for the pathway: by similarity
Member: Amyloid protein-binding protein 2, gene Appbp2, UniProt Q9DAX9
  Regulation: E3 ubiquitin-protein ligase activity of the CRL2(APPBP2) complex is inhibited by APP.
  Location: Nucleus. Cytoplasm, cytoskeleton. Membrane; Peripheral membrane protein
  Function: Substrate-recognition component of a Cul2-RING (CRL2) E3 ubiquitin-protein ligase complex of the DesCEND (destruction via C-end degrons) pathway, which recognizes a C-degron located at the extreme C terminus of target proteins, leading to their ubiquitination and degradation (By similarity). The C-degron recognized by the DesCEND pathway is usually a motif of less than ten residues and can be present in full-length proteins, truncated proteins or proteolytically cleaved forms (By similarity). The CRL2(APPBP2) complex specifically recognizes proteins with a -Arg-Xaa-Xaa-Gly degron at the C-terminus, leading to their ubiquitination and degradation (By similarity). The CRL2(APPBP2) complex mediates ubiquitination and degradation of truncated SELENOV selenoproteins produced by failed UGA/Sec decoding, which end with a -Arg-Xaa-Xaa-Gly degron (By similarity). The CRL2(APPBP2) complex negatively regulates beige adipocyte differentiation by mediating ubiquitination and degradation of PRDM16 (PubMed:35978186). May play a role in intracellular protein transport: may be involved in the translocation of APP along microtubules toward the cell surface (By similarity).
  Evidence for the pathway: experimental (PMID:35978186)
Member: Apoptosis-resistant E3 ubiquitin protein ligase 1, gene Arel1, UniProt Q8CHG5, EC 2.3.2.26
  S-ubiquitinyl-[E2 ubiquitin-conjugating enzyme]-L-cysteine + [acceptor protein]-L-lysine = [E2 ubiquitin-conjugating enzyme]-L-cysteine + N(6)-ubiquitinyl-[acceptor protein]-L-lysine.
  Evidence for the pathway: by similarity
Member: E3 ubiquitin-protein ligase ARIH1, gene Arih1, UniProt Q9Z1K5, EC 2.3.2.31
  [E2 ubiquitin-conjugating enzyme]-S-ubiquitinyl-L-cysteine + [acceptor protein]-L-lysine = [E2 ubiquitin-conjugating enzyme]-L-cysteine + [acceptor protein]-N(6)-ubiquitinyl-L-lysine.
  Regulation: Autoinhibited by the ariadne domain, which masks the second RING-type zinc finger that contains the active site and inhibits the E3 activity. Inhibition is relieved upon binding to neddylated cullin-RING ubiquitin ligase complexes, which activate the E3 ligase activity of ARIH1.
  Location: Cytoplasm. Nucleus. Nucleus, Cajal body
  Evidence for the pathway: by similarity
Member: E3 ubiquitin-protein ligase ARIH2, gene Arih2, UniProt Q9Z1K6, EC 2.3.2.31
  [E2 ubiquitin-conjugating enzyme]-S-ubiquitinyl-L-cysteine + [acceptor protein]-L-lysine = [E2 ubiquitin-conjugating enzyme]-L-cysteine + [acceptor protein]-N(6)-ubiquitinyl-L-lysine.
  Regulation: Autoinhibited by the ariadne domain, which masks the second RING-type zinc finger that contains the active site and inhibits the E3 activity (By similarity). Inhibition is relieved upon binding to neddylated cullin-RING ubiquitin ligase complexes, which activate the E3 ligase activity of ARIH1 (By similarity).
  Location: Nucleus. Cytoplasm
Member: Armadillo repeat-containing protein 5, gene Armc5, UniProt Q5EBP3
  Location: Nucleus. Chromosome. Cytoplasm
  Function: Substrate-recognition component of a BCR (BTB-CUL3-RBX1) E3 ubiquitin ligase complex that terminates RNA polymerase II (Pol II) transcription in the promoter-proximal region of genes (By similarity). The BCR(ARMC5) complex provides a quality checkpoint during transcription elongation by driving premature transcription termination of transcripts that are unfavorably configured for transcriptional elongation: the BCR(ARMC5) complex acts by mediating ubiquitination of Pol II subunit POLR2A phosphorylated at 'Ser-5' of the C-terminal domain (CTD), leading to POLR2A degradation (By similarity). The BCR(ARMC5) complex acts in parallel of the integrator complex and is specific for RNA Pol II originating from the promoter-proximal zone: it does not ubiquitinate elongation-stalled RNA Pol II (By similarity). The BCR(ARMC5) complex also acts as a regulator of fatty acid desaturation by mediating ubiquitination and degradation of SCAP-free SREBF1 and SREBF2 (PubMed:39491648). Involved in fetal development, T-cell function and adrenal gland growth homeostasis (PubMed:28169274). Plays a role in steroidogenesis, modulates steroidogenic enzymes expression and cortisol production (By similarity).
  Evidence for the pathway: by similarity
Member: Ankyrin repeat and SOCS box protein 1, gene Asb1, UniProt Q9WV74
  Function: Probable substrate-recognition component of a SCF-like ECS (Elongin-Cullin-SOCS-box protein) E3 ligase complex which mediates the ubiquitination and subsequent proteasomal degradation of target proteins (By similarity). Mediates Notch-induced ubiquitination and degradation of TCF3/E2A and JAK2 (By similarity). May play a role in testis development (PubMed:11509662).
Member: Ankyrin repeat and SOCS box protein 10, gene Asb10, UniProt Q91ZT7
  Location: Nucleus. Cytoplasm
  Function: May be a substrate-recognition component of a SCF-like ECS (Elongin-Cullin-SOCS-box protein) E3 ubiquitin-protein ligase complex which mediates the ubiquitination and subsequent proteasomal degradation of target proteins.
Member: Ankyrin repeat and SOCS box protein 11, gene Asb11, UniProt Q9CQ31
  Location: Endoplasmic reticulum
  Function: Substrate-recognition component of a cullin-5-RING E3 ubiquitin-protein ligase complex (ECS complex, also named CRL5 complex), which mediates the ubiquitination and subsequent proteasomal degradation of target proteins, such as BIK, DIRAS2 and RPN1. The ECS(ASB11) complex acts as a regulator of the endoplasmic reticulum unfolded protein response by mediating ubiquitination and degradation of BIK.
  Evidence for the pathway: by similarity
Member: Ankyrin repeat and SOCS box protein 12, gene Asb12, UniProt Q9D738
  Function: Probable substrate-recognition component of a SCF-like ECS (Elongin-Cullin-SOCS-box protein) E3 ubiquitin-protein ligase complex which mediates the ubiquitination and subsequent proteasomal degradation of target proteins.
Member: Ankyrin repeat and SOCS box protein 13, gene Asb13, UniProt Q8VBX0
  Function: May be a substrate-recognition component of a SCF-like ECS (Elongin-Cullin-SOCS-box protein) E3 ubiquitin-protein ligase complex which mediates the ubiquitination and subsequent proteasomal degradation of target proteins.
Member: Ankyrin repeat and SOCS box protein 14, gene Asb14, UniProt Q8C6Y6
  Function: May be a substrate-recognition component of a SCF-like ECS (Elongin-Cullin-SOCS-box protein) E3 ubiquitin-protein ligase complex which mediates the ubiquitination and subsequent proteasomal degradation of target proteins. Plays a role in the inhibition of cardiomyocyte nuclear proliferation by mediating the ubiquitination and degradation of MAPRE2 (PubMed:38319584).
Member: Ankyrin repeat and SOCS box protein 15, gene Asb15, UniProt Q8VHS6
  Function: May be a substrate-recognition component of a SCF-like ECS (Elongin-Cullin-SOCS-box protein) E3 ubiquitin-protein ligase complex which mediates the ubiquitination and subsequent proteasomal degradation of target proteins.
Member: Ankyrin repeat and SOCS box protein 16, gene Asb16, UniProt Q8VHS5
  Function: May be a substrate-recognition component of a SCF-like ECS (Elongin-Cullin-SOCS-box protein) E3 ubiquitin-protein ligase complex which mediates the ubiquitination and subsequent proteasomal degradation of target proteins.
Member: Ankyrin repeat and SOCS box protein 17, gene Asb17, UniProt Q8VHP9
  Function: May be a substrate-recognition component of a SCF-like ECS (Elongin-Cullin-SOCS-box protein) E3 ubiquitin-protein ligase complex which mediates the ubiquitination and subsequent proteasomal degradation of target proteins.
Member: Ankyrin repeat and SOCS box protein 18, gene Asb18, UniProt Q8VHA6
  Function: May be a substrate-recognition component of a SCF-like ECS (Elongin-Cullin-SOCS-box protein) E3 ubiquitin-protein ligase complex which mediates the ubiquitination and subsequent proteasomal degradation of target proteins.
Member: Ankyrin repeat and SOCS box protein 2, gene Asb2, UniProt Q8K0L0
  Location: Cytoplasm, cytoskeleton, stress fiber. [Isoform 1]: Cytoplasm, myofibril, sarcomere, Z line
  Function: Substrate-recognition component of a SCF-like ECS (Elongin-Cullin-SOCS-box protein) E3 ubiquitin-protein ligase complex which mediates the ubiquitination and subsequent proteasomal degradation of target proteins (By similarity). Mediates Notch-induced ubiquitination and degradation of substrates including TCF3/E2A and JAK2 (By similarity). Required during embryonic heart development for complete heart looping (PubMed:32179481). Required for cardiomyocyte differentiation (By similarity). Specifically promotes the ubiquitination of SMAD9 and targets it for proteasomal degradation, leading to avoid excessive accumulation of SMAD9 (By similarity). Plays a role in the regulation of NK-cell migration by modulating protein levels of filamin A/FLNA via regulation of its ubiquitination and proteasome degradation (PubMed:33717133).
  Function: [Isoform 1]: Involved in myogenic differentiation and targets filamin FLNB for proteasomal degradation but not filamin FLNA (PubMed:26343497). Also targets DES for proteasomal degradation (PubMed:26343497). Acts as a negative regulator of skeletal muscle mass (PubMed:27182554).
  Function: [Isoform 2]: Targets filamins FLNA and FLNB for proteasomal degradation (PubMed:23632887). This leads to enhanced adhesion of hematopoietic cells to fibronectin (By similarity). Required for FLNA degradation in immature cardiomyocytes which is necessary for actin cytoskeleton remodeling, leading to proper organization of myofibrils and function of mature cardiomyocytes (PubMed:29374072). Required for degradation of FLNA and FLNB in immature dendritic cells (DC) which enhances immature DC migration by promoting DC podosome formation and DC-mediated degradation of the extracellular matrix (PubMed:23632887). Does not promote proteasomal degradation of tyrosine-protein kinases JAK1 or JAK2 in hematopoietic cells (By similarity).
Member: Ankyrin repeat and SOCS box protein 3, gene Asb3, UniProt Q9WV72
  Location: Cytoplasm
  Function: Probable substrate-recognition component of a SCF-like ECS (Elongin-Cullin-SOCS-box protein) E3 ubiquitin-protein ligase complex which mediates the ubiquitination and subsequent proteasomal degradation of target proteins. Recognizes TNFRSF1B. Plays a role in the down-regulation of antiviral innate immunity by targeting MAVS for ubiquitin-proteasomal degradation. Also destabilizes TRAF6 by enhancing its 'Lys-48'-linked polyubiquitination.
Member: Ankyrin repeat and SOCS box protein 4, gene Asb4, UniProt Q9WV71
  Location: Cytoplasm
  Function: Probable substrate-recognition component of a SCF-like ECS (Elongin-Cullin-SOCS-box protein) E3 ubiquitin-protein ligase complex which mediates the ubiquitination and subsequent proteasomal degradation of target proteins. Promotes differentiation and maturation of the vascular lineage by an oxygen-dependent mechanism. Regulates IRS4 levels by directing its degradation via ubiquitination and thereby decreases the downstream signal of IRS4 (By similarity). Also acts as a negative regulator of GPS1, a component of the COP9 signalosome (CSN) multiprotein complex, thereby inhibiting the serine phosphorylation of IRS1 (PubMed:17276034). Plays a critical role during early vascular development and proper placentation (PubMed:24586788, PubMed:35536884). Mechanistically, negatively regulates the transcriptional regulator inhibitor of DNA binding 2/ID2 expression through polyubiquitination and proteasome dependent degradation (PubMed:24586788).
Member: Ankyrin repeat and SOCS box protein 5, gene Asb5, UniProt Q9D1A4
  Function: May be a substrate-recognition component of a SCF-like ECS (Elongin-Cullin-SOCS-box protein) E3 ubiquitin-protein ligase complex which mediates the ubiquitination and subsequent proteasomal degradation of target proteins. May play a role in the initiation of arteriogenesis (By similarity).
Member: Ankyrin repeat and SOCS box protein 6, gene Asb6, UniProt Q91ZU1
  Location: Cytoplasm
  Function: Probable substrate-recognition component of a SCF-like ECS (Elongin-Cullin-SOCS-box protein) E3 ubiquitin-protein ligase complex which mediates the ubiquitination and subsequent proteasomal degradation of target proteins. May play a role in the regulation of cell proliferation and autophagy by promoting the ubiquitination and degradation of SQSTM1.
Member: Ankyrin repeat and SOCS box protein 7, gene Asb7, UniProt Q91ZU0
  Location: Chromosome. Nucleus
  Function: Substrate-recognition component of a cullin-5-RING E3 ubiquitin-protein ligase complex (ECS complex, also named CRL5 complex), which mediates the ubiquitination and subsequent proteasomal degradation of target proteins, such as LZTS1, PSRC1 and SUV39H1 (By similarity). The ECS(ASB7) complex acts as a negative regulator of H3K9me3 histone mark by mediating ubiquitination and degradation of SUV39H1: ASB7 is recruited to heterochromatin by CBX5 (HP1 alpha), where it associates with SUV39H1, promoting the ubiquitin-proteasome-mediated degradation of SUV39H1 (By similarity). During mitosis, ASB7 is phosphorylated and inactivated, allowing SUV39H1 activity (By similarity). The ECS(ASB7) complex also plays a role in spindle dynamics and genome integrity by targeting the mitotic progression protein PSRC1 for proteasomal degradation in a cell cycle-dependent manner (By similarity). Also participates in meiosis by mediating the proper attachment between kinetochores and microtubules (PubMed:33251222).
  Evidence for the pathway: by similarity
Member: Ankyrin repeat and SOCS box protein 8, gene Asb8, UniProt Q91ZT9
  Location: Cytoplasm
  Function: May be a substrate-recognition component of a SCF-like ECS (Elongin-Cullin-SOCS-box protein) E3 ubiquitin-protein ligase complex which mediates the ubiquitination and subsequent proteasomal degradation of target proteins. Inhibits IFN-beta production through the IRF3 signaling pathway by targeting TBK1 via 'Lys-48'-linked ubiquitination, leading to its proteasomal degradation.
Member: Ankyrin repeat and SOCS box protein 9, gene Asb9, UniProt Q91ZT8
  Location: Mitochondrion
  Function: Substrate-recognition component of a cullin-5-RING E3 ubiquitin-protein ligase complex (ECS complex, also named CRL5 complex), which mediates the ubiquitination and subsequent proteasomal degradation of target proteins (PubMed:17148442). The ECS(ASB9) complex catalyzes ubiquitination of creatine kinases CKB and CKMT1A (PubMed:17148442).
  Evidence for the pathway: experimental (PMID:17148442)
Member: Attractin, gene Atrn, UniProt Q9WU60
  Location: Cell membrane; Single-pass type I membrane protein
  Function: Substrate-recognition component of a membrane-tethered ubiquitin ligase complex that acts as a negative regulator of melanocortin receptor signaling by mediating ubiquitination of MC1R and MC4R (PubMed:11137996, PubMed:41178558). Within the complex, MEGF8 both recognizes MC1R and MC4R and recruits the cytoplasmic E3 ubiquitin ligase MGRN1 (PubMed:41178558). Involved in the initial immune cell clustering during inflammatory response and may regulate chemotactic activity of chemokines (By similarity). Has a critical role in normal myelination in the central nervous system (By similarity).
  Evidence for the pathway: experimental (PMID:41178558)
Member: Attractin-like protein 1, gene Atrnl1, UniProt Q6A051
  Location: Cell membrane; Single-pass membrane protein
  Function: Substrate-recognition component of a membrane-tethered ubiquitin ligase complex that acts as a negative regulator of melanocortin receptor signaling by mediating ubiquitination of MC1R and MC4R (PubMed:14531729, PubMed:41178558). Within the complex, MEGF8 both recognizes MC1R and MC4R and recruits the cytoplasmic E3 ubiquitin ligase MGRN1 (PubMed:41178558).
  Evidence for the pathway: experimental (PMID:41178558)
Member: BRCA1-associated RING domain protein 1, gene Bard1, UniProt O70445, EC 2.3.2.27
  S-ubiquitinyl-[E2 ubiquitin-conjugating enzyme]-L-cysteine + [acceptor protein]-L-lysine = [E2 ubiquitin-conjugating enzyme]-L-cysteine + N(6)-ubiquitinyl-[acceptor protein]-L-lysine.
  Location: Nucleus. Cytoplasm
  Function: E3 ubiquitin-protein ligase. The BRCA1-BARD1 heterodimer specifically mediates the formation of 'Lys-6'-linked polyubiquitin chains and coordinates a diverse range of cellular pathways such as DNA damage repair, ubiquitination and transcriptional regulation to maintain genomic stability. Plays a central role in the control of the cell cycle in response to DNA damage. Acts by mediating ubiquitin E3 ligase activity that is required for its tumor suppressor function. Also forms a heterodimer with CSTF1/CSTF-50 to modulate mRNA processing and RNAP II stability by inhibiting pre-mRNA 3' cleavage.
Member: BRCA1-associated protein, gene Brap, UniProt Q99MP8, EC 2.3.2.27
  S-ubiquitinyl-[E2 ubiquitin-conjugating enzyme]-L-cysteine + [acceptor protein]-L-lysine = [E2 ubiquitin-conjugating enzyme]-L-cysteine + N(6)-ubiquitinyl-[acceptor protein]-L-lysine.
  Location: Cytoplasm
Member: Breast cancer type 1 susceptibility protein homolog, gene Brca1, UniProt P48754, EC 2.3.2.27
  S-ubiquitinyl-[E2 ubiquitin-conjugating enzyme]-L-cysteine + [acceptor protein]-L-lysine = [E2 ubiquitin-conjugating enzyme]-L-cysteine + N(6)-ubiquitinyl-[acceptor protein]-L-lysine.
  Location: Nucleus. Chromosome. Cytoplasm
Member: BTB/POZ domain-containing protein 1, gene Btbd1, UniProt P58544
  Location: Cytoplasm
  Function: Probable substrate-specific adapter of an E3 ubiquitin-protein ligase complex which mediates the ubiquitination and subsequent proteasomal degradation of target proteins (By similarity). Seems to regulate expression levels and/or subnuclear distribution of TOP1, via an unknown mechanism (PubMed:15486563, PubMed:17462629). May play a role in mesenchymal differentiation where it promotes myogenic differentiation and suppresses adipogenesis (PubMed:15486563, PubMed:17462629).
Member: F-box/WD repeat-containing protein 1A, gene Btrc, UniProt Q3ULA2
  Location: Cytoplasm. Nucleus
  Function: Substrate recognition component of a SCF (SKP1-CUL1-F-box protein) E3 ubiquitin-protein ligase complex which mediates the ubiquitination and subsequent proteasomal degradation of target proteins (PubMed:10097128, PubMed:16371461, PubMed:16611981, PubMed:18782782, PubMed:21911472, PubMed:29593216, PubMed:9859996, PubMed:9990853). Recognizes and binds to phosphorylated target proteins (PubMed:10097128, PubMed:16371461, PubMed:16611981, PubMed:18782782, PubMed:21911472, PubMed:9859996, PubMed:9990853). SCF(BTRC) mediates the ubiquitination of phosphorylated NFKB, ATF4, CDC25A, DLG1, FBXO5, PER1, SMAD3, SMAD4, SNAI1 and probably NFKB2. SCF(BTRC) mediates the ubiquitination of CTNNB1 and participates in Wnt signaling (By similarity). SCF(BTRC) mediates the ubiquitination of NFKBIA, NFKBIB and NFKBIE; the degradation frees the associated NFKB1 to translocate into the nucleus and to activate transcription (PubMed:10097128, PubMed:9859996). Ubiquitination of NFKBIA occurs at 'Lys-21' and 'Lys-22' (PubMed:10097128, PubMed:9859996). The SCF(FBXW11) complex also regulates NF-kappa-B by mediating ubiquitination of phosphorylated NFKB1: specifically ubiquitinates the p105 form of NFKB1, leading to its degradation (By similarity). SCF(BTRC) mediates the ubiquitination of CEP68; this is required for centriole separation during mitosis (By similarity). SCF(BTRC) mediates the ubiquitination and subsequent degradation of nuclear NFE2L1 (PubMed:21911472). Has an essential role in the control of the clock-dependent transcription via degradation of phosphorylated PER1 and PER2 (PubMed:18782782). May be involved in ubiquitination and subsequent proteasomal degradation through a DBB1-CUL4 E3 ubiquitin-protein ligase (By similarity). Required for activation of NFKB-mediated transcription by IL1B, MAP3K14, MAP3K1, IKBKB and TNF (By similarity). SCF(BTRC) acts as a negative regulator of smoothened signaling by mediating ubiquitination of GLI2 and GLI3 in absence of smoothened, promoting their processing into transcription repressors (PubMed:16371461, PubMed:16611981). Mediates ubiquitination of REST, thereby leading to its proteasomal degradation (By similarity). SCF(BTRC) mediates the ubiquitination and subsequent proteasomal degradation of KLF4; thereby negatively regulating cell pluripotency maintenance and embryogenesis (PubMed:29593216). SCF(BTRC) acts as a regulator of mTORC1 signaling pathway by catalyzing ubiquitination and subsequent proteasomal degradation of phosphorylated DEPTOR, TFE3 and MITF (By similarity). SCF(BTRC) directs 'Lys-48'-linked ubiquitination of UBR2 in the T-cell receptor signaling pathway (By similarity).
  Evidence for the pathway: experimental (PMID:10097128, PMID:16371461, PMID:16611981, PMID:21911472, PMID:29593216, PMID:9859996, PMID:9990853)
